RHEA:15549: methylthioribulose 1-phosphate dehydratase

Enzyme classification: EC 4.2.1.109, methylthioribulose 1-phosphate dehydratase
Equation: 5-(methylsulfanyl)-D-ribulose 1-phosphate = 5-methylsulfanyl-2,3-dioxopentyl phosphate + H2O
Left side:
- 5-(methylsulfanyl)-D-ribulose 1-phosphate [S-methyl-5-thio-D-ribulose 1-phosphate(2−)]: CHEBI:58548; formula C6H11O7PS, charge -2; SMILES CSC[C@@H](O)[C@@H](O)C(=O)COP(=O)([O-])[O-]
Right side:
- 5-methylsulfanyl-2,3-dioxopentyl phosphate [5-(methylsulfanyl)-2,3-dioxopentyl phosphate(2−)]: CHEBI:58828; formula C6H9O6PS, charge -2; SMILES CSCCC(=O)C(=O)COP(=O)([O-])[O-]
- H2O [water]: CHEBI:15377; formula H2O, charge 0; SMILES O
Reaction SMILES (left to right): CSC[C@@H](O)[C@@H](O)C(=O)COP(=O)([O-])[O-]>>CSCCC(=O)C(=O)COP(=O)([O-])[O-].[H]O[H]
Status: approved, chemically balanced.
Gene Ontology function: GO:0046570 methylthioribulose 1-phosphate dehydratase activity
Cross-references: Reactome R-HSA-1237140.4; MetaCyc R145-RXN; KEGG R07392

Enzymes curated in Swiss-Prot (195 proteins, 194 organisms):
- Homo sapiens (Human): APIP, Methylthioribulose-1-phosphate dehydratase (Q96GX9; experimental; PMID:24367089)
- Acidiphilium cryptum (strain JF-5): mtnB, Methylthioribulose-1-phosphate dehydratase (A5FUG4; by sequence model)
- Acyrthosiphon pisum (Pea aphid): ACYPI006933, Probable methylthioribulose-1-phosphate dehydratase (C4WU37; by sequence model)
- Aedes aegypti (Yellowfever mosquito) (Culex aegypti): AAEL011830, Probable methylthioribulose-1-phosphate dehydratase (Q16NX0; by sequence model)
- Ajellomyces capsulatus (strain G186AR / H82 / ATCC MYA-2454 / RMSCC 2432) (Darling's disease fungus) (Histoplasma capsulatum): MDE1, Methylthioribulose-1-phosphate dehydratase (C0NN25; by sequence model)
- Ajellomyces capsulatus (strain H143) (Darling's disease fungus) (Histoplasma capsulatum): MDE1, Methylthioribulose-1-phosphate dehydratase (C6H2R1; by sequence model)
- Ajellomyces dermatitidis (strain ER-3 / ATCC MYA-2586) (Blastomyces dermatitidis): MDE1, Methylthioribulose-1-phosphate dehydratase (C5GGA4; by sequence model)
- Alcanivorax borkumensis (strain ATCC 700651 / DSM 11573 / NCIMB 13689 / SK2): mtnB, Methylthioribulose-1-phosphate dehydratase (Q0VPK5; by sequence model)
- Anopheles gambiae (African malaria mosquito): AGAP000470, Probable methylthioribulose-1-phosphate dehydratase (Q7PS09; by sequence model)
- Aquarana catesbeiana (American bullfrog) (Rana catesbeiana): apip, Methylthioribulose-1-phosphate dehydratase (C1C4M8; by sequence model)
- Aquifex aeolicus (strain VF5): mtnB, Methylthioribulose-1-phosphate dehydratase (O67788; by sequence model)
- Arabidopsis thaliana (Mouse-ear cress): At5g53850, Probable bifunctional methylthioribulose-1-phosphate dehydratase/enolase-phosphatase E1 (Q9FN41; by sequence model)
- Arthroderma otae (strain ATCC MYA-4605 / CBS 113480) (Microsporum canis): MDE1, Methylthioribulose-1-phosphate dehydratase (C5FEJ4; by sequence model)
- Aspergillus clavatus (strain ATCC 1007 / CBS 513.65 / DSM 816 / NCTC 3887 / NRRL 1 / QM 1276 / 107): mde1, Methylthioribulose-1-phosphate dehydratase (A1CIK4; by sequence model)
- Aspergillus fischeri (strain ATCC 1020 / DSM 3700 / CBS 544.65 / FGSC A1164 / JCM 1740 / NRRL 181 / WB 181) (Neosartorya fischeri): mde1, Methylthioribulose-1-phosphate dehydratase (A1CW59; by sequence model)
- Aspergillus flavus (strain ATCC 200026 / FGSC A1120 / IAM 13836 / NRRL 3357 / JCM 12722 / SRRC 167): mde1, Methylthioribulose-1-phosphate dehydratase (B8NSW2; by sequence model)
- Aspergillus fumigatus (strain ATCC MYA-4609 / CBS 101355 / FGSC A1100 / Af293) (Neosartorya fumigata): mde1, Methylthioribulose-1-phosphate dehydratase (Q4WQH4; by sequence model)
- Aspergillus fumigatus (strain CBS 144.89 / FGSC A1163 / CEA10) (Neosartorya fumigata): mde1, Methylthioribulose-1-phosphate dehydratase (B0Y4N9; by sequence model)
- Aspergillus nidulans (strain FGSC A4 / ATCC 38163 / CBS 112.46 / NRRL 194 / M139) (Emericella nidulans): mde1, Methylthioribulose-1-phosphate dehydratase (Q5B787; by sequence model)
- Aspergillus niger (strain ATCC MYA-4892 / CBS 513.88 / FGSC A1513): mde1, Methylthioribulose-1-phosphate dehydratase (A2Q9M4; by sequence model)
- Aspergillus oryzae (strain ATCC 42149 / RIB 40) (Yellow koji mold): mde1, Methylthioribulose-1-phosphate dehydratase (Q2UUH5; by sequence model)
- Aspergillus terreus (strain NIH 2624 / FGSC A1156): mde1, Methylthioribulose-1-phosphate dehydratase (Q0CT19; by sequence model)
- Azotobacter vinelandii (strain DJ / ATCC BAA-1303): mtnB, Methylthioribulose-1-phosphate dehydratase (C1DHH0; by sequence model)
- Bacillus anthracis: mtnB, Methylthioribulose-1-phosphate dehydratase (Q81MJ0; by sequence model)
- Bacillus anthracis (strain A0248): mtnB, Methylthioribulose-1-phosphate dehydratase (C3P747; by sequence model)
- Bacillus anthracis (strain CDC 684 / NRRL 3495): mtnB, Methylthioribulose-1-phosphate dehydratase (C3LIA8; by sequence model)
- Bacillus cereus (strain 03BB102): mtnB, Methylthioribulose-1-phosphate dehydratase (C1EQR3; by sequence model)
- Bacillus cereus (strain AH187): mtnB, Methylthioribulose-1-phosphate dehydratase (B7HN16; by sequence model)
- Bacillus cereus (strain AH820): mtnB, Methylthioribulose-1-phosphate dehydratase (B7JL18; by sequence model)
- Bacillus cereus (strain ATCC 10987 / NRS 248): mtnB, Methylthioribulose-1-phosphate dehydratase (Q731R0; by sequence model)
- Bacillus cereus (strain ATCC 14579 / DSM 31 / CCUG 7414 / JCM 2152 / NBRC 15305 / NCIMB 9373 / NCTC 2599 / NRRL B-3711): mtnB, Methylthioribulose-1-phosphate dehydratase (Q819E6; by sequence model)
- Bacillus cereus (strain B4264): mtnB, Methylthioribulose-1-phosphate dehydratase (B7H929; by sequence model)
- Bacillus cereus (strain G9842): mtnB, Methylthioribulose-1-phosphate dehydratase (B7IWF0; by sequence model)
- Bacillus cereus (strain Q1): mtnB, Methylthioribulose-1-phosphate dehydratase (B9IWQ1; by sequence model)
- Bacillus cereus (strain ZK / E33L): mtnB, Methylthioribulose-1-phosphate dehydratase (Q635P1; by sequence model)
- Bacillus cytotoxicus (strain DSM 22905 / CIP 110041 / 391-98 / NVH 391-98): mtnB, Methylthioribulose-1-phosphate dehydratase (A7GS62; by sequence model)
- Bacillus licheniformis (strain ATCC 14580 / DSM 13 / JCM 2505 / CCUG 7422 / NBRC 12200 / NCIMB 9375 / NCTC 10341 / NRRL NRS-1264 / Gibson 46): mtnB/mtnX, Bifunctional enzyme MtnB/MtnX (Q65KJ7)
- Bacillus mycoides (strain KBAB4) (Bacillus weihenstephanensis): mtnB, Methylthioribulose-1-phosphate dehydratase (A9VFE1; by sequence model)
- Bacillus pumilus (strain SAFR-032): mtnB, Methylthioribulose-1-phosphate dehydratase (A8FCH0; by sequence model)
- Bacillus subtilis (strain 168): mtnB, Methylthioribulose-1-phosphate dehydratase (O31668)
- Bacillus thuringiensis (strain Al Hakam): mtnB, Methylthioribulose-1-phosphate dehydratase (A0RI44; by sequence model)
- Bacillus thuringiensis subsp. konkukian (strain 97-27): mtnB, Methylthioribulose-1-phosphate dehydratase (Q6HEC7; by sequence model)
- Bacillus velezensis (strain DSM 23117 / BGSC 10A6 / LMG 26770 / FZB42) (Bacillus amyloliquefaciens subsp. plantarum): mtnB, Methylthioribulose-1-phosphate dehydratase (A7Z3X6; by sequence model)
- Blastomyces gilchristii (strain SLH14081) (Blastomyces dermatitidis): MDE1, Methylthioribulose-1-phosphate dehydratase (C5JIC2; by sequence model)
- Bos taurus (Bovine): APIP, Methylthioribulose-1-phosphate dehydratase (Q0VCJ2; by sequence model)
- Botrytis cinerea (strain B05.10) (Noble rot fungus) (Botryotinia fuckeliana): mde1, Methylthioribulose-1-phosphate dehydratase (A6RI12; by sequence model)
- Bradyrhizobium sp. (strain BTAi1 / ATCC BAA-1182): mtnB, Methylthioribulose-1-phosphate dehydratase (A5EES6; by sequence model)
- Caenorhabditis elegans: ZC373.5, Probable methylthioribulose-1-phosphate dehydratase (Q23261; by sequence model)
- Candida albicans (strain SC5314 / ATCC MYA-2876) (Yeast): MDE1, Methylthioribulose-1-phosphate dehydratase (Q5AG73; by sequence model)
- Candida albicans (strain WO-1) (Yeast): MDE1, Methylthioribulose-1-phosphate dehydratase (C4YRG6; by sequence model)
- Candida dubliniensis (strain CD36 / ATCC MYA-646 / CBS 7987 / NCPF 3949 / NRRL Y-17841) (Yeast): MDE1, Methylthioribulose-1-phosphate dehydratase (B9WHK1; by sequence model)
- Candida glabrata (strain ATCC 2001 / BCRC 20586 / JCM 3761 / NBRC 0622 / NRRL Y-65 / CBS 138) (Yeast) (Nakaseomyces glabratus): MDE1, Methylthioribulose-1-phosphate dehydratase (Q6FJA5; by sequence model)
- Candida tropicalis (strain ATCC MYA-3404 / T1) (Yeast): MDE1, Methylthioribulose-1-phosphate dehydratase (C5MHJ2; by sequence model)
- Chaetomium globosum (strain ATCC 6205 / CBS 148.51 / DSM 1962 / NBRC 6347 / NRRL 1970) (Soil fungus): MDE1, Methylthioribulose-1-phosphate dehydratase (Q2HE69; by sequence model)
- Citrobacter koseri (strain ATCC BAA-895 / CDC 4225-83 / SGSC4696): mtnB, Methylthioribulose-1-phosphate dehydratase (A8ANI0; by sequence model)
- Clavispora lusitaniae (strain ATCC 42720) (Yeast) (Candida lusitaniae): MDE1, Methylthioribulose-1-phosphate dehydratase (C4XXU2; by sequence model)
- Coccidioides posadasii (strain C735) (Valley fever fungus): MDE1, Methylthioribulose-1-phosphate dehydratase (C5PIC1; by sequence model)
- Coprinopsis cinerea (strain Okayama-7 / 130 / ATCC MYA-4618 / FGSC 9003) (Inky cap fungus) (Hormographiella aspergillata): MDE1, Methylthioribulose-1-phosphate dehydratase (A8NQV9; by sequence model)
- Cronobacter sakazakii (Enterobacter sakazakii): mtnB, Methylthioribulose-1-phosphate dehydratase (Q3ZUZ8; by sequence model)
- Cronobacter sakazakii (strain ATCC BAA-894) (Enterobacter sakazakii): mtnB, Methylthioribulose-1-phosphate dehydratase (A7MK09; by sequence model)
- Cryptococcus deneoformans (strain B-3501A) (Cryptococcus neoformans var. neoformans serotype D): MDE1, Methylthioribulose-1-phosphate dehydratase (P0CM15; by sequence model)
- Cryptococcus deneoformans (strain JEC21 / ATCC MYA-565) (Cryptococcus neoformans var. neoformans serotype D): MDE1, Methylthioribulose-1-phosphate dehydratase (P0CM14; by sequence model)
- Danio rerio (Zebrafish) (Brachydanio rerio): apip, Methylthioribulose-1-phosphate dehydratase (Q66I75; by sequence model)
- Debaryomyces hansenii (strain ATCC 36239 / CBS 767 / BCRC 21394 / JCM 1990 / NBRC 0083 / IGC 2968) (Yeast) (Torulaspora hansenii): MDE1, Methylthioribulose-1-phosphate dehydratase (Q6BIX5; by sequence model)
- Dictyostelium discoideum (Social amoeba): DDB_G0284915, Probable methylthioribulose-1-phosphate dehydratase (Q54NY7; by sequence model)
- Drosophila ananassae (Fruit fly): GF22600, Probable methylthioribulose-1-phosphate dehydratase (B3MW09; by sequence model)
- Drosophila erecta (Fruit fly): GG17808, Probable methylthioribulose-1-phosphate dehydratase (B3NVZ7; by sequence model)
- Drosophila grimshawi (Hawaiian fruit fly) (Idiomyia grimshawi): GH11851, Probable methylthioribulose-1-phosphate dehydratase (B4JLL3; by sequence model)
- Drosophila melanogaster (Fruit fly): CG11134, Probable methylthioribulose-1-phosphate dehydratase (Q9VY93; by sequence model)
- Drosophila mojavensis (Fruit fly): GI14333, Probable methylthioribulose-1-phosphate dehydratase (B4L8M2; by sequence model)
- Drosophila persimilis (Fruit fly): GL19864, Probable methylthioribulose-1-phosphate dehydratase (B4GY79; by sequence model)
- Drosophila pseudoobscura pseudoobscura (Fruit fly): GA10783, Probable methylthioribulose-1-phosphate dehydratase (Q29HV4; by sequence model)
- Drosophila sechellia (Fruit fly): GM17635, Probable methylthioribulose-1-phosphate dehydratase (B4IG61; by sequence model)
- Drosophila simulans (Fruit fly): GD17142, Probable methylthioribulose-1-phosphate dehydratase (B4R4E9; by sequence model)
- Drosophila virilis (Fruit fly): GJ19387, Probable methylthioribulose-1-phosphate dehydratase (B4M1W5; by sequence model)
- Drosophila willistoni (Fruit fly): GK25216, Probable methylthioribulose-1-phosphate dehydratase (B4NEU3; by sequence model)
- Drosophila yakuba (Fruit fly): GE17104, Probable methylthioribulose-1-phosphate dehydratase (B4Q2F5; by sequence model)
- Enterobacter sp. (strain 638): mtnB, Methylthioribulose-1-phosphate dehydratase (A4W7Z4; by sequence model)
- Eremothecium gossypii (strain ATCC 10895 / CBS 109.51 / FGSC 9923 / NRRL Y-1056) (Yeast) (Ashbya gossypii): MDE1, Methylthioribulose-1-phosphate dehydratase (Q75CP5; by sequence model)
- Esox lucius (Northern pike): apip, Methylthioribulose-1-phosphate dehydratase (C1BYA3; by sequence model)
- Exiguobacterium artemiae (strain DSM 17290 / CCUG 55495 / CIP 109462 / JCM 13490 / 255-15) (Exiguobacterium sibiricum): mtnB, Methylthioribulose-1-phosphate dehydratase (B1YIY0; by sequence model)
- Exiguobacterium sp. (strain ATCC BAA-1283 / AT1b): mtnB, Methylthioribulose-1-phosphate dehydratase (C4KZ52; by sequence model)
- Fusarium vanettenii (strain ATCC MYA-4622 / CBS 123669 / FGSC 9596 / NRRL 45880 / 77-13-4) (Fusarium solani subsp. pisi): MDE1, Methylthioribulose-1-phosphate dehydratase (C7YHA8; by sequence model)
- Gallus gallus (Chicken): APIP, Methylthioribulose-1-phosphate dehydratase (Q5ZLP2; by sequence model)
- Geobacillus kaustophilus (strain HTA426): mtnB, Methylthioribulose-1-phosphate dehydratase (Q5L1E0; by sequence model)
- Geobacillus sp. (strain WCH70): mtnB, Methylthioribulose-1-phosphate dehydratase (C5D7V1; by sequence model)
- Geobacillus thermodenitrificans (strain NG80-2): mtnB, Methylthioribulose-1-phosphate dehydratase (A4ILL7; by sequence model)
- Gluconacetobacter diazotrophicus (strain ATCC 49037 / DSM 5601 / CCUG 37298 / CIP 103539 / LMG 7603 / PAl5): mtnB, Methylthioribulose-1-phosphate dehydratase (A9H8G1; by sequence model)
- Gluconobacter oxydans (strain 621H) (Gluconobacter suboxydans): mtnB, Methylthioribulose-1-phosphate dehydratase (Q5FRJ3; by sequence model)
- Granulibacter bethesdensis (strain ATCC BAA-1260 / CGDNIH1): mtnB, Methylthioribulose-1-phosphate dehydratase (Q0BPT9; by sequence model)
- Hahella chejuensis (strain KCTC 2396): mtnB, Methylthioribulose-1-phosphate dehydratase (Q2SKZ2; by sequence model)
- Histoplasma mississippiense (Darling's disease fungus): MDE1, Methylthioribulose-1-phosphate dehydratase (A6RAS3; by sequence model)
- Klebsiella pneumoniae subsp. pneumoniae (strain ATCC 700721 / MGH 78578): mtnB, Methylthioribulose-1-phosphate dehydratase (A6T663; by sequence model)
- Klebsiella variicola (strain 342) (Klebsiella pneumoniae): mtnB, Methylthioribulose-1-phosphate dehydratase (B5XZV4; by sequence model)
- Kluyveromyces lactis (strain ATCC 8585 / CBS 2359 / DSM 70799 / NBRC 1267 / NRRL Y-1140 / WM37) (Yeast) (Candida sphaerica): MDE1, Methylthioribulose-1-phosphate dehydratase (Q6CMZ9; by sequence model)
- Komagataella phaffii (strain GS115 / ATCC 20864) (Yeast) (Pichia pastoris): MDE1, Methylthioribulose-1-phosphate dehydratase (C4R7D9; by sequence model)
- Laccaria bicolor (strain S238N-H82 / ATCC MYA-4686) (Bicoloured deceiver) (Laccaria laccata var. bicolor): MDE1, Methylthioribulose-1-phosphate dehydratase (B0CZ32; by sequence model)
- Lachancea thermotolerans (strain ATCC 56472 / CBS 6340 / NRRL Y-8284) (Yeast) (Kluyveromyces thermotolerans): MDE1, Methylthioribulose-1-phosphate dehydratase (C5DCA2; by sequence model)
- Leishmania braziliensis: LbrM28_V2.2010, Probable methylthioribulose-1-phosphate dehydratase (A4HGN7; by sequence model)
- Leishmania infantum: LinJ28.1900, Probable methylthioribulose-1-phosphate dehydratase (A4I3R0; by sequence model)
- Leishmania major: LmjF28.1840, Probable methylthioribulose-1-phosphate dehydratase (Q4Q882; by sequence model)
- Leptospira biflexa serovar Patoc (strain Patoc 1 / ATCC 23582 / Paris): mtnB, Methylthioribulose-1-phosphate dehydratase (B0SU49; by sequence model)
- Leptospira biflexa serovar Patoc (strain Patoc 1 / Ames): mtnB, Methylthioribulose-1-phosphate dehydratase (B0SII1; by sequence model)
- Leptospira borgpetersenii serovar Hardjo-bovis (strain JB197): mtnB, Methylthioribulose-1-phosphate dehydratase (Q04NC3; by sequence model)
- Leptospira borgpetersenii serovar Hardjo-bovis (strain L550): mtnB, Methylthioribulose-1-phosphate dehydratase (Q04WK2; by sequence model)
- Leptospira interrogans serogroup Icterohaemorrhagiae serovar Lai (strain 56601): mtnB, Methylthioribulose-1-phosphate dehydratase (Q8EXC1; by sequence model)
- Leptospira interrogans serogroup Icterohaemorrhagiae serovar copenhageni (strain Fiocruz L1-130): mtnB, Methylthioribulose-1-phosphate dehydratase (Q75FG3; by sequence model)
- Lodderomyces elongisporus (strain ATCC 11503 / CBS 2605 / JCM 1781 / NBRC 1676 / NRRL YB-4239) (Yeast) (Saccharomyces elongisporus): MDE1, Methylthioribulose-1-phosphate dehydratase (A5E3E3; by sequence model)
- Marinobacter nauticus (strain ATCC 700491 / DSM 11845 / VT8) (Marinobacter aquaeolei): mtnB, Methylthioribulose-1-phosphate dehydratase (A1TZ34; by sequence model)
- Methylococcus capsulatus (strain ATCC 33009 / NCIMB 11132 / Bath): mtnB, Methylthioribulose-1-phosphate dehydratase (Q60AP7; by sequence model)
- Meyerozyma guilliermondii (strain ATCC 6260 / CBS 566 / DSM 6381 / JCM 1539 / NBRC 10279 / NRRL Y-324) (Yeast) (Candida guilliermondii): MDE1, Methylthioribulose-1-phosphate dehydratase (A5DHV9; by sequence model)
- Microcystis aeruginosa (strain NIES-843 / IAM M-2473): mtnB, Methylthioribulose-1-phosphate dehydratase (B0JVQ9; by sequence model)
- Monosiga brevicollis (Choanoflagellate): 29994, Probable methylthioribulose-1-phosphate dehydratase (A9VCQ2; by sequence model)
- Mus musculus (Mouse): Apip, Methylthioribulose-1-phosphate dehydratase (Q9WVQ5; by sequence model)
- Naegleria gruberi (Amoeba): NAEGRDRAFT_70372, Probable methylthioribulose-1-phosphate dehydratase (D2VN51; by sequence model)
- Nematostella vectensis (Starlet sea anemone): v1g197093, Probable methylthioribulose-1-phosphate dehydratase (A7RH72; by sequence model)
- Neurospora crassa (strain ATCC 24698 / 74-OR23-1A / CBS 708.71 / DSM 1257 / FGSC 987): mde-1, Methylthioribulose-1-phosphate dehydratase (Q7SF46; by sequence model)
- Nocardia farcinica (strain IFM 10152): mtnAB, Probable bifunctional methylthioribose-1-phosphate isomerase/methylthioribulose-1-phosphate dehydratase (Q5YQZ6)
- Oryza sativa subsp. indica (Rice): OsI_36120, Probable bifunctional methylthioribulose-1-phosphate dehydratase/enolase-phosphatase E1 (B8BKI7; by sequence model)
- Oryza sativa subsp. japonica (Rice): Os11g0484000, Probable bifunctional methylthioribulose-1-phosphate dehydratase/enolase-phosphatase E1 (Q2R483; by sequence model)
- Osmerus mordax (Rainbow smelt) (Atherina mordax): apip, Methylthioribulose-1-phosphate dehydratase (C1BJB1; by sequence model)
- Paracoccidioides brasiliensis (strain Pb03): MDE1, Methylthioribulose-1-phosphate dehydratase (C0S4Z7; by sequence model)
- Paracoccidioides brasiliensis (strain Pb18): MDE1, Methylthioribulose-1-phosphate dehydratase (C1G3Q0; by sequence model)
- Paracoccidioides lutzii (strain ATCC MYA-826 / Pb01) (Paracoccidioides brasiliensis): MDE1, Methylthioribulose-1-phosphate dehydratase (C1H861; by sequence model)
- Parastagonospora nodorum (strain SN15 / ATCC MYA-4574 / FGSC 10173) (Glume blotch fungus) (Phaeosphaeria nodorum): MDE1, Methylthioribulose-1-phosphate dehydratase (Q0UUN6; by sequence model)
- Parvibaculum lavamentivorans (strain DS-1 / DSM 13023 / NCIMB 13966): mtnB, Methylthioribulose-1-phosphate dehydratase (A7HU86; by sequence model)
- Pectobacterium atrosepticum (strain SCRI 1043 / ATCC BAA-672) (Erwinia carotovora subsp. atroseptica): mtnB, Methylthioribulose-1-phosphate dehydratase (Q6D1G1; by sequence model)
- Pectobacterium carotovorum subsp. carotovorum (strain PC1): mtnB, Methylthioribulose-1-phosphate dehydratase (C6DCZ4; by sequence model)
- Penicillium rubens (strain ATCC 28089 / DSM 1075 / NRRL 1951 / Wisconsin 54-1255) (Penicillium chrysogenum): mde1, Methylthioribulose-1-phosphate dehydratase (B6HNY8; by sequence model)
- Persephonella marina (strain DSM 14350 / EX-H1): mtnB, Methylthioribulose-1-phosphate dehydratase (C0QSI8; by sequence model)
- Physcomitrium patens (Spreading-leaved earth moss) (Physcomitrella patens): PHYPADRAFT_111231, Probable bifunctional methylthioribulose-1-phosphate dehydratase/enolase-phosphatase E1 (A9RBS1; by sequence model)
- Picosynechococcus sp. (strain ATCC 27264 / PCC 7002 / PR-6) (Agmenellum quadruplicatum): mtnB, Methylthioribulose-1-phosphate dehydratase (B1XPT3; by sequence model)
- Podospora anserina (strain S / ATCC MYA-4624 / DSM 980 / FGSC 10383) (Pleurage anserina): MDE1, Methylthioribulose-1-phosphate dehydratase (B2A8X1; by sequence model)
- Populus trichocarpa (Western balsam poplar) (Populus balsamifera subsp. trichocarpa): POPTR_0001s40980g, Probable bifunctional methylthioribulose-1-phosphate dehydratase/enolase-phosphatase E1 (B9N1F9; by sequence model)
- Pseudoalteromonas translucida (strain TAC 125): mtnB, Methylthioribulose-1-phosphate dehydratase (Q3IJW1; by sequence model)
- Pseudomonas aeruginosa (strain ATCC 15692 / DSM 22644 / CIP 104116 / JCM 14847 / LMG 12228 / 1C / PRS 101 / PAO1): mtnB, Methylthioribulose-1-phosphate dehydratase (Q9I342; by sequence model)
- Pseudomonas aeruginosa (strain LESB58): mtnB, Methylthioribulose-1-phosphate dehydratase (B7UV38; by sequence model)
- Pseudomonas aeruginosa (strain UCBPP-PA14): mtnB, Methylthioribulose-1-phosphate dehydratase (Q02KH3; by sequence model)
- Pseudomonas fluorescens (strain Pf0-1): mtnB, Methylthioribulose-1-phosphate dehydratase (Q3KFI9; by sequence model)
- Pseudomonas paraeruginosa (strain DSM 24068 / PA7) (Pseudomonas aeruginosa (strain PA7)): mtnB, Methylthioribulose-1-phosphate dehydratase (A6V7A8; by sequence model)
- Pseudomonas savastanoi pv. phaseolicola (strain 1448A / Race 6) (Pseudomonas syringae pv. phaseolicola (strain 1448A / Race 6)): mtnB, Methylthioribulose-1-phosphate dehydratase (Q48KM8; by sequence model)
- Pseudomonas syringae pv. syringae (strain B728a): mtnB, Methylthioribulose-1-phosphate dehydratase (Q4ZVC0; by sequence model)
- Pseudomonas syringae pv. tomato (strain ATCC BAA-871 / DC3000): mtnB, Methylthioribulose-1-phosphate dehydratase (Q884P3; by sequence model)
- Pyrenophora tritici-repentis (strain Pt-1C-BFP) (Wheat tan spot fungus) (Drechslera tritici-repentis): mde1, Methylthioribulose-1-phosphate dehydratase (B2WCB2; by sequence model)
- Pyricularia oryzae (strain 70-15 / ATCC MYA-4617 / FGSC 8958) (Rice blast fungus) (Magnaporthe oryzae): MDE1, Methylthioribulose-1-phosphate dehydratase (A4RK52; by sequence model)
- Ricinus communis (Castor bean): RCOM_0591060, Probable bifunctional methylthioribulose-1-phosphate dehydratase/enolase-phosphatase E1 (B9SQI7; by sequence model)
- Saccharomyces cerevisiae (strain ATCC 204508 / S288c) (Baker's yeast): MDE1, Methylthioribulose-1-phosphate dehydratase (P47095; by sequence model)
- Saccharomyces cerevisiae (strain AWRI1631) (Baker's yeast): MDE1, Methylthioribulose-1-phosphate dehydratase (B5VLI6; by sequence model)
- Saccharomyces cerevisiae (strain JAY291) (Baker's yeast): MDE1, Methylthioribulose-1-phosphate dehydratase (C7GKY0; by sequence model)
- Saccharomyces cerevisiae (strain RM11-1a) (Baker's yeast): MDE1, Methylthioribulose-1-phosphate dehydratase (B3LQB9; by sequence model)
- Saccharomyces cerevisiae (strain YJM789) (Baker's yeast): MDE1, Methylthioribulose-1-phosphate dehydratase (A6ZPY9; by sequence model)
- Salmo salar (Atlantic salmon): apip, Methylthioribulose-1-phosphate dehydratase (B5X277; by sequence model)
- Scheffersomyces stipitis (strain ATCC 58785 / CBS 6054 / NBRC 10063 / NRRL Y-11545) (Yeast) (Pichia stipitis): MDE1, Methylthioribulose-1-phosphate dehydratase (A3LVM9; by sequence model)
- Schizosaccharomyces japonicus (strain yFS275 / FY16936) (Fission yeast): mde1, Methylthioribulose-1-phosphate dehydratase (B6K0X1; by sequence model)
- Schizosaccharomyces pombe (strain 972 / ATCC 24843) (Fission yeast): mde1, Methylthioribulose-1-phosphate dehydratase (Q9HE08; by sequence model)
- Sclerotinia sclerotiorum (strain ATCC 18683 / 1980 / Ss-1) (White mold) (Whetzelinia sclerotiorum): mde1, Methylthioribulose-1-phosphate dehydratase (A7EH92; by sequence model)
- Serratia proteamaculans (strain 568): mtnB, Methylthioribulose-1-phosphate dehydratase (A8GAA8; by sequence model)
- Sodalis glossinidius (strain morsitans): mtnB, Methylthioribulose-1-phosphate dehydratase (Q2NWC8; by sequence model)
- Sorangium cellulosum (strain So ce56) (Polyangium cellulosum (strain So ce56)): mtnB, Methylthioribulose-1-phosphate dehydratase (A9FCX7; by sequence model)
- Sordaria macrospora (strain ATCC MYA-333 / DSM 997 / K(L3346) / K-hell): MDE1, Methylthioribulose-1-phosphate dehydratase (D1ZJC1; by sequence model)
- Sorghum bicolor (Sorghum) (Sorghum vulgare): SORBIDRAFT_0019s002010, Probable bifunctional methylthioribulose-1-phosphate dehydratase/enolase-phosphatase E1 (C6JS30; by sequence model)
- Stenotrophomonas maltophilia (strain K279a): mtnB, Methylthioribulose-1-phosphate dehydratase (B2FPP4; by sequence model)
- Stenotrophomonas maltophilia (strain R551-3): mtnB, Methylthioribulose-1-phosphate dehydratase (B4STR2; by sequence model)
- Sulfurihydrogenibium sp. (strain YO3AOP1): mtnB, Methylthioribulose-1-phosphate dehydratase (B2VAA6; by sequence model)
- Talaromyces marneffei (strain ATCC 18224 / CBS 334.59 / QM 7333) (Penicillium marneffei): mde1, Methylthioribulose-1-phosphate dehydratase (B6QQ13; by sequence model)
- Talaromyces stipitatus (strain ATCC 10500 / CBS 375.48 / QM 6759 / NRRL 1006) (Penicillium stipitatum): mde1, Methylthioribulose-1-phosphate dehydratase (B8LXM1; by sequence model)
- Trichoplax adhaerens (Trichoplax reptans): TRIADDRAFT_64275, Probable methylthioribulose-1-phosphate dehydratase (B3S866; by sequence model)
- Uncinocarpus reesii (strain UAMH 1704) (Gymnoascus siglerae): MDE1, Methylthioribulose-1-phosphate dehydratase (C4JKS2; by sequence model)
- Vanderwaltozyma polyspora (strain ATCC 22028 / DSM 70294 / BCRC 21397 / CBS 2163 / NBRC 10782 / NRRL Y-8283 / UCD 57-17) (Kluyveromyces polysporus): MDE1, Methylthioribulose-1-phosphate dehydratase (A7TET7; by sequence model)
- Vitis vinifera (Grape): VIT_19s0014g02480, Probable bifunctional methylthioribulose-1-phosphate dehydratase/enolase-phosphatase E1 1 (E0CSI1; by sequence model); VIT_12s0028g03470, Probable bifunctional methylthioribulose-1-phosphate dehydratase/enolase-phosphatase E1 2 (E0CTF3; by sequence model)
- Xanthomonas campestris pv. campestris (strain 8004): mtnB, Methylthioribulose-1-phosphate dehydratase (Q4UU51; by sequence model)
- Xanthomonas campestris pv. campestris (strain ATCC 33913 / DSM 3586 / NCPPB 528 / LMG 568 / P 25): mtnB, Methylthioribulose-1-phosphate dehydratase (Q8P9N3; by sequence model)
- Xanthomonas campestris pv. campestris (strain B100): mtnB, Methylthioribulose-1-phosphate dehydratase (B0RSM5; by sequence model)
- Xanthomonas citri pv. citri (strain 306): mtnB, Methylthioribulose-1-phosphate dehydratase (Q8PLG0; by sequence model)
- Xanthomonas euvesicatoria pv. vesicatoria (strain 85-10) (Xanthomonas campestris pv. vesicatoria): mtnB, Methylthioribulose-1-phosphate dehydratase (Q3BUE6; by sequence model)
- Xanthomonas oryzae pv. oryzae (strain KACC10331 / KXO85): mtnB, Methylthioribulose-1-phosphate dehydratase (Q5H0X8; by sequence model)
- Xanthomonas oryzae pv. oryzae (strain MAFF 311018): mtnB, Methylthioribulose-1-phosphate dehydratase (Q2P3W4; by sequence model)
- Xanthomonas oryzae pv. oryzae (strain PXO99A): mtnB1, Methylthioribulose-1-phosphate dehydratase (B2SM82; by sequence model)
- Xenopus laevis (African clawed frog): apip, Methylthioribulose-1-phosphate dehydratase (Q6NU29; by sequence model)
- Xenopus tropicalis (Western clawed frog) (Silurana tropicalis): apip, Methylthioribulose-1-phosphate dehydratase (Q5FW37; by sequence model)
- Xylella fastidiosa (strain 9a5c): mtnB, Methylthioribulose-1-phosphate dehydratase (Q9PBD5; by sequence model)
- Xylella fastidiosa (strain M12): mtnB, Methylthioribulose-1-phosphate dehydratase (B0U3A4; by sequence model)
- Xylella fastidiosa (strain M23): mtnB, Methylthioribulose-1-phosphate dehydratase (B2I5X2; by sequence model)
- Xylella fastidiosa (strain Temecula1 / ATCC 700964): mtnB, Methylthioribulose-1-phosphate dehydratase (Q87C38; by sequence model)
- Yarrowia lipolytica (strain CLIB 122 / E 150) (Yeast) (Candida lipolytica): MDE1, Methylthioribulose-1-phosphate dehydratase (Q6CBB0; by sequence model)
- Yersinia enterocolitica serotype O:8 / biotype 1B (strain NCTC 13174 / 8081): mtnB, Methylthioribulose-1-phosphate dehydratase (A1JP13; by sequence model)
- Yersinia pestis (strain Pestoides F): mtnB, Methylthioribulose-1-phosphate dehydratase (A4TPN2; by sequence model)
- Yersinia pestis bv. Antiqua (strain Angola): mtnB, Methylthioribulose-1-phosphate dehydratase (A9R2Z8; by sequence model)
- Yersinia pseudotuberculosis serotype I (strain IP32953): mtnB, Methylthioribulose-1-phosphate dehydratase (Q66E19; by sequence model)
- Yersinia pseudotuberculosis serotype IB (strain PB1/+): mtnB, Methylthioribulose-1-phosphate dehydratase (B2K630; by sequence model)
- Yersinia pseudotuberculosis serotype O:1b (strain IP 31758): mtnB, Methylthioribulose-1-phosphate dehydratase (A7FLL4; by sequence model)
- Yersinia pseudotuberculosis serotype O:3 (strain YPIII): mtnB, Methylthioribulose-1-phosphate dehydratase (B1JIK6; by sequence model)
- Zea mays (Maize): Probable bifunctional methylthioribulose-1-phosphate dehydratase/enolase-phosphatase E1 (B4G0F3; by sequence model)
- Zygosaccharomyces rouxii (Yeast) (Saccharomyces rouxii): MDE1, Methylthioribulose-1-phosphate dehydratase (C5E0B9; by sequence model)

Literature: PMID:2838472, PMID:7852397
